Curated chemical-gene interactions, Comparative Toxicogenomics Database
Organism: Cricetulus griseus

The compound analog results in increased phosphorylation of protein:
- MAPK1, MAPK3 (PMID 16389067)

Compound: acifran (MeSH C036804)
